Organism: Mus musculus
Source: miRTarBase
Content: experimentally tested microRNA to target interactions; genes are those of the organism named

Weak evidence from HITS-CLIP聽, PMID 24038734 (2):
Npepps Pdcd1

microRNA: hsa-miR-922
